Pathway: protein lipoylation via endogenous pathway
Organism: Histophilus somni (strain 2336) (Haemophilus somnus)

Class: Protein modification

Sub-pathway: protein N(6)-(lipoyl)lysine from octanoyl-[acyl-carrier-protein]
Step 1 of 2: Octanoyltransferase, gene lipB (HSM_0187), UniProt B0UVP8, EC 2.3.1.181
  octanoyl-[ACP] + L-lysyl-[protein] = N(6)-octanoyl-L-lysyl-[protein] + holo-[ACP] + H(+) [RHEA:17665]
  Location: Cytoplasm
  Function: Catalyzes the transfer of endogenously produced octanoic acid from octanoyl-acyl-carrier-protein onto the lipoyl domains of lipoate-dependent enzymes. Lipoyl-ACP can also act as a substrate although octanoyl-ACP is likely to be the physiological substrate.
  Evidence for the pathway: by sequence model
Step 2 of 2: Lipoyl synthase, gene lipA (HSM_0186), UniProt B0UVP7, EC 2.8.1.8
  [[Fe-S] cluster scaffold protein carrying a second [4Fe-4S](2+) cluster] + N(6)-octanoyl-L-lysyl-[protein] + 2 oxidized [2Fe-2S]-[ferredoxin] + 2 S-adenosyl-L-methionine + 4 H(+) = [[Fe-S] cluster scaffold protein] + N(6)-[(R)-dihydrolipoyl]-L-lysyl-[protein] + 4 Fe(3+) + 2 hydrogen sulfide + 2 5'-deoxyadenosine + 2 L-methionine + 2 reduced [2Fe-2S]-[ferredoxin] [RHEA:16585]
  Cofactors: [4Fe-4S] cluster
  Location: Cytoplasm
  Evidence for the pathway: by sequence model
